MNXR181865: aldehyde dehydrogenase [NAD(P)+]

Reaction: NADH + (11Z, 13E)-icosa-11,13-dienoate = Eicosanal + NAD(+) + H2O
Not balanced or not checked.
Compounds:
- NADH (MNXM10; chebi:57945), C21H27N7O14P2, charge -2, SMILES NC(=O)C1=CN([C@@H]2O[C@H](COP(=O)([O-])OP(=O)([O-])OC[C@H]3O[C@@H](N4C=NC5=C4N=CN=C5N)[C@H](O)[C@@H]3O)[C@@H](O)[C@H]2O)C=CC1
- (11Z, 13E)-icosa-11,13-dienoate (MNXM30428; metacycM:CPD-9843), C20H35O2, charge -1, SMILES CCCCCC/C=C/C=C\CCCCCCCCCC(=O)[O-]
- Eicosanal (MNXM51868; chebi:196292), C20H40O, charge 0, SMILES CCCCCCCCCCCCCCCCCCCC=O
- NAD(+) (MNXM8; chebi:57540), C21H26N7O14P2, charge -1, SMILES NC(=O)C1=CC=C[N+]([C@@H]2O[C@H](COP(=O)([O-])OP(=O)([O-])OC[C@H]3O[C@@H](N4C=NC5=C4N=CN=C5N)[C@H](O)[C@@H]3O)[C@@H](O)[C@H]2O)=C1
- H2O (WATER; mnx:WATER), H2O, charge 0, SMILES [H]O[H]
EC numbers: 1.2.1.5 (aldehyde dehydrogenase [NAD(P)(+)])

The same reaction in each source database:
- ModelSEED rxn36553 (aldehyde dehydrogenase [NAD(P)+]; ALDEHYDE-DEHYDROGENASE-NADORNOP+-RXN.c.metaexp.CPD-7882_CPD-9843_NAD_NADH; ALDH; aldehyde:NAD(P)+ oxidoreductase): H2O + NAD + eicosanal = NADH + 6 H+ + (11Z,13E)-eicosadienoate
